Copper (part 4 of 14)
Homo sapiens, Comparative Toxicogenomics Database, MeSH D003300

- [Chelating Agents binds to Copper] which results in increased expression of CREBBP mRNA (PMID 30911355)
- [NSC 689534 binds to Copper] which results in increased expression of CREBRF mRNA (PMID 20971185)
- [NSC 689534 binds to Copper] which results in decreased expression of CREG2 mRNA (PMID 20971185)
- [Disulfiram binds to Copper] which results in decreased expression of CRELD2 mRNA (PMID 24690739)
- [Chelating Agents binds to Copper] which results in decreased expression of CREM mRNA (PMID 30911355)
- [NSC 689534 binds to Copper] which results in increased expression of CREM mRNA (PMID 20971185)
- [Disulfiram binds to Copper] which results in increased expression of CRIM1 mRNA (PMID 24690739)
- [Disulfiram binds to Copper] which results in decreased expression of CRIPT mRNA (PMID 24690739)
- [Disulfiram binds to Copper] which results in decreased expression of CRISPLD2 mRNA (PMID 24690739)
- [NSC 689534 binds to Copper] which results in increased expression of CRISPLD2 mRNA (PMID 20971185)
- [Chelating Agents binds to Copper] which results in increased expression of CRK mRNA (PMID 30911355)
- [Chelating Agents binds to Copper] which results in increased expression of CRKL mRNA (PMID 30911355)
- [Disulfiram binds to Copper] which results in increased expression of CROP mRNA (PMID 24690739)
- [Zinc co-treated with Copper co-treated with Aluminum] results in increased expression of CRP protein (PMID 27816692)
- [Chelating Agents binds to Copper] which results in increased expression of CRTC2 mRNA (PMID 30911355)
- [Chelating Agents binds to Copper] which results in decreased expression of CRTC3 mRNA (PMID 31162603)
- [Disulfiram binds to Copper] which results in decreased expression of CRYAB mRNA (PMID 24690739)
- [NSC 689534 binds to Copper] which results in increased expression of CRYAB mRNA (PMID 20971185)
- [NSC 689534 binds to Copper] which results in decreased expression of CRYZ mRNA (PMID 20971185)
- [Disulfiram binds to Copper] which results in decreased expression of CSE1L mRNA (PMID 24690739)
- [Thiosemicarbazones binds to Copper] which results in increased expression of CSE1L protein (PMID 20931265)
- [Chelating Agents binds to Copper] which affects the expression of CSF1 mRNA (PMID 30911355)
- [Chelating Agents binds to Copper] which results in increased expression of CSF3 mRNA (PMID 30911355)
- [Disulfiram binds to Copper] which results in increased expression of CSNK1E mRNA (PMID 24690739)
- [Chelating Agents binds to Copper] which results in increased expression of CSNK2A1 mRNA (PMID 30911355)
- [Chelating Agents binds to Copper] which results in increased expression of CSNK2A2 mRNA (PMID 30911355)
- [Chelating Agents binds to Copper] which results in decreased expression of CSPG4 mRNA (PMID 31162603)
- [NSC 689534 binds to Copper] which results in increased expression of CSRNP1 mRNA (PMID 20971185)
- [NSC 689534 binds to Copper] which results in decreased expression of CSRNP3 mRNA (PMID 20971185)
- [Disulfiram binds to Copper] which results in decreased expression of CSRP2 mRNA (PMID 24690739)
- [Disulfiram binds to Copper] which results in decreased expression of CST6 mRNA (PMID 24690739)
- [NSC 689534 binds to Copper] which results in increased expression of CSTA mRNA (PMID 20971185)
- [NSC 689534 binds to Copper] which results in decreased expression of CSTF3 mRNA (PMID 20971185)
- [Disulfiram binds to Copper] which results in decreased expression of CT45A3 mRNA (PMID 24690739)
- [NSC 689534 binds to Copper] which results in increased expression of CTH mRNA (PMID 20971185)
- [Chelating Agents binds to Copper] which results in increased expression of CTNNA1 mRNA (PMID 30911355)
- [NSC 689534 binds to Copper] which results in decreased expression of CTPS1 mRNA (PMID 20971185)
- [NSC 689534 binds to Copper] which results in decreased expression of CTPS2 mRNA (PMID 20971185)
- [NSC 689534 binds to Copper] which results in decreased expression of CTRL mRNA (PMID 20971185)
- [Chelating Agents binds to Copper] which results in decreased expression of CTSB mRNA (PMID 30911355)
- [Chelating Agents binds to Copper] which results in decreased expression of CTSC mRNA (PMID 30911355)
- [Chelating Agents binds to Copper] which results in decreased expression of CTSD mRNA (PMID 30911355)
- [NSC 689534 binds to Copper] which results in increased expression of CTSD mRNA (PMID 20971185)
- [Chelating Agents binds to Copper] which results in decreased expression of CTSF mRNA (PMID 30911355)
- [Chelating Agents binds to Copper] which results in decreased expression of CTSH mRNA (PMID 30911355)
- [Chelating Agents binds to Copper] which results in increased expression of CTSL mRNA (PMID 30911355)
- [Chelating Agents binds to Copper] which results in increased expression of CTSS mRNA (PMID 30911355)
- [Chelating Agents binds to Copper] which results in decreased expression of CTSZ mRNA (PMID 30911355)
- [Disulfiram binds to Copper] which results in decreased expression of CWC25 mRNA (PMID 24690739)
- [Chelating Agents binds to Copper] which affects the expression of CXCL2 mRNA (PMID 30911355)
- [NSC 689534 binds to Copper] which results in increased expression of CXCL2 mRNA (PMID 20971185)
- [NSC 689534 binds to Copper] which results in increased expression of CXCL3 mRNA (PMID 20971185)
- [Chelating Agents binds to Copper] which results in increased expression of CXCL8 mRNA (PMID 30911355)
- N-(3,5-bis(trifluoromethyl)phenyl)-5-chloro-2-hydroxybenzamide inhibits the reaction [Copper results in increased expression of CXCL8 mRNA] (PMID 19747488)
- [NSC 689534 binds to Copper] which results in increased expression of CXCL8 mRNA (PMID 20971185)
- RELA mRNA affects the reaction [Copper results in increased expression of CXCL8 mRNA] (PMID 19747488)
- Trientine inhibits the reaction [Copper results in increased expression of CXCL8 mRNA] (PMID 12432545)
- Trientine inhibits the reaction [Copper results in increased expression of CXCL8 protein] (PMID 12432545)
- [Trientine results in decreased activity of Copper] which results in decreased expression of CXCL8 (PMID 12432545)
- [Disulfiram binds to Copper] which results in decreased expression of CXCR4 mRNA (PMID 24690739)
- [NSC 689534 binds to Copper] which results in decreased expression of CYB5B mRNA (PMID 20971185)
- CYB5R3 protein binds to Copper (PMID 15359738)
- [Chelating Agents binds to Copper] which results in increased expression of CYCS mRNA (PMID 30911355)
- [Copper binds to Isatin binds to 2-(2-aminoethyl)pyridine] which affects the localization of CYCS protein (PMID 17327230)
- [Copper binds to Isatin binds to trimethylenediamine] which affects the localization of CYCS protein (PMID 17327230)
- [Ditiocarb binds to Copper] which affects the localization of CYCS protein (PMID 22951949)
- [pyrrolidine dithiocarbamic acid binds to Copper] which affects the localization of CYCS protein (PMID 18671963)
- [Thiosemicarbazones binds to Copper] which results in increased expression of CYCS protein (PMID 20931265)
- [NSC 689534 binds to Copper] which results in increased expression of CYLD mRNA (PMID 20971185)
- Copper inhibits the reaction [FSHB protein results in increased expression of CYP19A1 mRNA] (PMID 34871762)
- Copper promotes the reaction [[FSH-BI protein, human analog co-treated with FSHB protein] results in decreased expression of CYP19A1 mRNA] (PMID 34871762)
- [CYP1A1 protein co-treated with Copper] results in increased activity of Eugenol (PMID 15576237)
- [CYP1A2 protein co-treated with Copper] results in increased activity of Eugenol (PMID 15576237)
- [NSC 689534 binds to Copper] which results in increased expression of CYP1B1 mRNA (PMID 20971185)
- [NSC 689534 binds to Copper] which results in increased expression of CYP27B1 mRNA (PMID 20971185)
- [CYP2C9 protein co-treated with Copper] results in increased activity of Eugenol (PMID 15576237)
- bathocuproine inhibits the reaction [[CYP2D6 protein co-treated with Copper] results in increased activity of Eugenol] (PMID 15576237)
- [CYP2D6 protein co-treated with Copper] results in increased activity of Eugenol (PMID 15576237)
- [Eugenol co-treated with Copper co-treated with CYP2D6 protein] results in increased abundance of 8-Hydroxy-2'-Deoxyguanosine (PMID 15576237)
- methional inhibits the reaction [[CYP2D6 protein co-treated with Copper] results in increased activity of Eugenol] (PMID 15576237)
- [CYP2E1 protein co-treated with Copper] results in increased activity of Eugenol (PMID 15576237)
- [Disulfiram binds to Copper] which results in increased expression of CYP2R1 mRNA (PMID 24690739)
- [NSC 689534 binds to Copper] which results in increased expression of CYP4F11 mRNA (PMID 20971185)
- [NSC 689534 binds to Copper] which results in increased expression of CYSTM1 mRNA (PMID 20971185)
- [Chelating Agents binds to Copper] which results in decreased expression of DAB2IP mRNA (PMID 30911355)
- [NSC 689534 binds to Copper] which results in decreased expression of DACH1 mRNA (PMID 20971185)
- [Disulfiram binds to Copper] which results in increased expression of DAG1 mRNA (PMID 24690739)
- [Chelating Agents binds to Copper] which affects the expression of DAPK1 mRNA (PMID 30911355)
- [NSC 689534 binds to Copper] which results in increased expression of DAW1 mRNA (PMID 20971185)
- [Chelating Agents binds to Copper] which results in decreased expression of DBF4 mRNA (PMID 30911355)
- [NSC 689534 binds to Copper] which results in decreased expression of DBI mRNA (PMID 20971185)
- [Chelating Agents binds to Copper] which results in decreased expression of DBNL mRNA (PMID 31162603)
- [Disulfiram binds to Copper] which results in decreased expression of DCAF13 mRNA (PMID 24690739)
- [NSC 689534 binds to Copper] which results in increased expression of DCAF13 mRNA (PMID 20971185)
- [NSC 689534 binds to Copper] which results in decreased expression of DCTPP1 mRNA (PMID 20971185)
- [Chelating Agents binds to Copper] which results in increased expression of DDB2 mRNA (PMID 30911355)
- [NSC 689534 binds to Copper] which results in increased expression of DDC mRNA (PMID 20971185)
- [Chelating Agents binds to Copper] which results in increased expression of DDIT3 mRNA (PMID 30911355)
- [Disulfiram binds to Copper] which results in decreased expression of DDIT3 mRNA (PMID 24690739)
- [NSC 689534 binds to Copper] which results in increased expression of DDIT3 mRNA (PMID 20971185)
- [Chelating Agents binds to Copper] which results in increased expression of DDIT4 mRNA (PMID 30911355)
- [Copper co-treated with [arsenic trichloride results in increased abundance of Arsenic]] results in increased expression of DDIT4 mRNA (PMID 35809665)
- [NSC 689534 binds to Copper] which results in increased expression of DDIT4 mRNA (PMID 20971185)
- DDT protein binds to Copper (PMID 14534351)
- [NSC 689534 binds to Copper] which results in increased expression of DDX10 mRNA (PMID 20971185)
- [Disulfiram binds to Copper] which results in decreased expression of DDX39A mRNA (PMID 24690739)
- [NSC 689534 binds to Copper] which results in decreased expression of DDX46 mRNA (PMID 20971185)
- [Chelating Agents binds to Copper] which results in decreased expression of DDX56 mRNA (PMID 31162603)
- [Disulfiram binds to Copper] which results in increased expression of DDX60 mRNA (PMID 24690739)
- [NSC 689534 binds to Copper] which results in decreased expression of DEAF1 mRNA (PMID 20971185)
- [Disulfiram binds to Copper] which results in decreased expression of DEDD2 mRNA (PMID 24690739)
- [Disulfiram binds to Copper] which results in decreased expression of DEFB103B mRNA (PMID 24690739)
- [NSC 689534 binds to Copper] which results in decreased expression of DELE1 mRNA (PMID 20971185)
- [NSC 689534 binds to Copper] which results in decreased expression of DENND2A mRNA (PMID 20971185)
- [NSC 689534 binds to Copper] which results in increased expression of DENND2C mRNA (PMID 20971185)
- [NSC 689534 binds to Copper] which results in decreased expression of DEPDC1 mRNA (PMID 20971185)
- [Chelating Agents binds to Copper] which results in decreased expression of DFFA mRNA (PMID 30911355)
- [Chelating Agents binds to Copper] which results in decreased expression of DFFB mRNA (PMID 30911355)
- [NSC 689534 binds to Copper] which results in decreased expression of DFFB mRNA (PMID 20971185)
- [NSC 689534 binds to Copper] which results in increased expression of DGKH mRNA (PMID 20971185)
- [NSC 689534 binds to Copper] which results in decreased expression of DHCR24 mRNA (PMID 20971185)
- [NSC 689534 binds to Copper] which results in decreased expression of DHCR7 mRNA (PMID 20971185)
- [Disulfiram binds to Copper] which results in decreased expression of DHDH mRNA (PMID 24690739)
- [NSC 689534 binds to Copper] which results in decreased expression of DHFR mRNA (PMID 20971185)
- [Disulfiram binds to Copper] which results in decreased expression of DHRS2 mRNA (PMID 24690739)
- [NSC 689534 binds to Copper] which results in increased expression of DHRS2 mRNA (PMID 20971185)
- [Disulfiram binds to Copper] which results in increased expression of DHRS3 mRNA (PMID 24690739)
- [NSC 689534 binds to Copper] which results in increased expression of DHRS9 mRNA (PMID 20971185)
- [NSC 689534 binds to Copper] which results in decreased expression of DHTKD1 mRNA (PMID 20971185)
- [NSC 689534 binds to Copper] which results in decreased expression of DHX9 mRNA (PMID 20971185)
- [NSC 689534 binds to Copper] which results in decreased expression of DIPK1B mRNA (PMID 20971185)
- [Disulfiram binds to Copper] which results in increased expression of DKK3 mRNA (PMID 24690739)
- [NSC 689534 binds to Copper] which results in decreased expression of DLEU2 mRNA (PMID 20971185)
- [NSC 689534 binds to Copper] which results in decreased expression of DLGAP5 mRNA (PMID 20971185)
- [Disulfiram binds to Copper] which results in decreased expression of DLL1 mRNA (PMID 24690739)
- [NSC 689534 binds to Copper] which results in decreased expression of DMAC2L mRNA (PMID 20971185)
- [NSC 689534 binds to Copper] which results in decreased expression of DNAAF3 mRNA (PMID 20971185)
- [NSC 689534 binds to Copper] which results in decreased expression of DNAAF5 mRNA (PMID 20971185)
- [NSC 689534 binds to Copper] which results in decreased expression of DNAH5 mRNA (PMID 20971185)
- [NSC 689534 binds to Copper] which results in increased expression of DNAI4 mRNA (PMID 20971185)
- [Disulfiram binds to Copper] which results in decreased expression of DNAJA1 mRNA (PMID 24690739)
- [Organoselenium Compounds binds to Copper] which results in increased expression of DNAJA1 mRNA (PMID 25167922)
- [Disulfiram binds to Copper] which results in decreased expression of DNAJA4 mRNA (PMID 24690739)
- [NSC 689534 binds to Copper] which results in increased expression of DNAJA4 mRNA (PMID 20971185)
- [Organoselenium Compounds binds to Copper] which results in increased expression of DNAJA4 mRNA (PMID 25167922)
- [Copper co-treated with [arsenic trichloride results in increased abundance of Arsenic]] results in increased expression of DNAJB1 mRNA (PMID 35809665)
- [Disulfiram binds to Copper] which results in decreased expression of DNAJB1 mRNA (PMID 24690739)
- [NSC 689534 binds to Copper] which results in increased expression of DNAJB1 mRNA (PMID 20971185)
- [Organoselenium Compounds binds to Copper] which results in increased expression of DNAJB1 mRNA (PMID 25167922)
- [NSC 689534 binds to Copper] which results in increased expression of DNAJB4 mRNA (PMID 20971185)
- [Organoselenium Compounds binds to Copper] which results in increased expression of DNAJB4 mRNA (PMID 25167922)
- [Disulfiram binds to Copper] which results in decreased expression of DNAJB6 mRNA (PMID 24690739)
- [Organoselenium Compounds binds to Copper] which results in increased expression of DNAJB6 mRNA (PMID 25167922)
- [NSC 689534 binds to Copper] which results in increased expression of DNAJB9 mRNA (PMID 20971185)
- [Organoselenium Compounds binds to Copper] which results in increased expression of DNAJB9 mRNA (PMID 25167922)
- [Disulfiram binds to Copper] which results in decreased expression of DNAJC3 mRNA (PMID 24690739)
- [NSC 689534 binds to Copper] which results in increased expression of DNAJC3 mRNA (PMID 20971185)
- [NSC 689534 binds to Copper] which results in increased expression of DNER mRNA (PMID 20971185)
- [NSC 689534 binds to Copper] which results in decreased expression of DNMBP mRNA (PMID 20971185)
- [NSC 689534 binds to Copper] which results in decreased expression of DNMT1 mRNA (PMID 20971185)
- [NSC 689534 binds to Copper] which results in decreased expression of DNPH1 mRNA (PMID 20971185)
- [NSC 689534 binds to Copper] which results in increased expression of DOCK3 mRNA (PMID 20971185)
- [NSC 689534 binds to Copper] which results in increased expression of DORIP1 mRNA (PMID 20971185)
- [Disulfiram binds to Copper] which results in decreased expression of DPH3 mRNA (PMID 24690739)
- [NSC 689534 binds to Copper] which results in increased expression of DPH3 mRNA (PMID 20971185)
- [NSC 689534 binds to Copper] which results in decreased expression of DPYSL3 mRNA (PMID 20971185)
- [Disulfiram binds to Copper] which results in increased expression of DRAM1 mRNA (PMID 24690739)
- [NSC 689534 binds to Copper] which results in increased expression of DRC8 mRNA (PMID 20971185)
- [NSC 689534 binds to Copper] which results in decreased expression of DSC2 mRNA (PMID 20971185)
- [NSC 689534 binds to Copper] which results in decreased expression of DSCC1 mRNA (PMID 20971185)
- [Disulfiram binds to Copper] which results in increased expression of DSE mRNA (PMID 24690739)
- [NSC 689534 binds to Copper] which results in increased expression of DST mRNA (PMID 20971185)
- [NSC 689534 binds to Copper] which results in decreased expression of DTL mRNA (PMID 20971185)
- [NSC 689534 binds to Copper] which results in decreased expression of DTYMK mRNA (PMID 20971185)
- [Chelating Agents binds to Copper] which results in increased expression of DUSP1 mRNA (PMID 30911355)
- [NSC 689534 binds to Copper] which results in increased expression of DUSP1 mRNA (PMID 20971185)
- [Chelating Agents binds to Copper] which affects the expression of DUSP10 mRNA (PMID 30911355)
- [NSC 689534 binds to Copper] which results in increased expression of DUSP10 mRNA (PMID 20971185)
- [Chelating Agents binds to Copper] which results in increased expression of DUSP16 mRNA (PMID 30911355)
- [Disulfiram binds to Copper] which results in decreased expression of DUSP2 mRNA (PMID 24690739)
- [Chelating Agents binds to Copper] which results in increased expression of DUSP3 mRNA (PMID 30911355)
- [Chelating Agents binds to Copper] which results in increased expression of DUSP4 mRNA (PMID 30911355)
- [Chelating Agents binds to Copper] which results in increased expression of DUSP5 mRNA (PMID 30911355)
- [Disulfiram binds to Copper] which results in decreased expression of DUSP5 mRNA (PMID 24690739)
- [NSC 689534 binds to Copper] which results in increased expression of DUSP5 mRNA (PMID 20971185)
- [Chelating Agents binds to Copper] which results in increased expression of DUSP6 mRNA (PMID 30911355)
- [NSC 689534 binds to Copper] which results in increased expression of DUSP8 mRNA (PMID 20971185)
- [Chelating Agents binds to Copper] which results in decreased expression of DUSP9 mRNA (PMID 30911355)
- [NSC 689534 binds to Copper] which results in decreased expression of DUSP9 mRNA (PMID 20971185)
- [NSC 689534 binds to Copper] which results in decreased expression of DUT mRNA (PMID 20971185)
- [Chelating Agents binds to Copper] which results in increased expression of DVL2 mRNA (PMID 30911355)
- [NSC 689534 binds to Copper] which results in decreased expression of DYNC2I2 mRNA (PMID 20971185)
- [Disulfiram binds to Copper] which results in decreased expression of DYNLL2 mRNA (PMID 24690739)
- [NSC 689534 binds to Copper] which results in increased expression of DYRK3 mRNA (PMID 20971185)
- [Chelating Agents binds to Copper] which results in decreased expression of E2F1 mRNA (PMID 31162603)
- [Chelating Agents binds to Copper] which results in increased expression of E2F1 mRNA (PMID 30911355)
- [NSC 689534 binds to Copper] which results in decreased expression of E2F1 mRNA (PMID 20971185)
- [Chelating Agents binds to Copper] which results in decreased expression of E2F2 mRNA (PMID 30911355)
- [Chelating Agents binds to Copper] which affects the expression of E2F3 mRNA (PMID 30911355)
- [Chelating Agents binds to Copper] which results in decreased expression of E2F4 mRNA (PMID 30911355)
- [NSC 689534 binds to Copper] which results in increased expression of E2F7 mRNA (PMID 20971185)
- [NSC 689534 binds to Copper] which results in decreased expression of E2F8 mRNA (PMID 20971185)
- [Disulfiram binds to Copper] which results in decreased expression of EAF1 mRNA (PMID 24690739)
- [NSC 689534 binds to Copper] which results in decreased expression of EARS2 mRNA (PMID 20971185)
- [NSC 689534 binds to Copper] which results in decreased expression of EBP mRNA (PMID 20971185)
- [NSC 689534 binds to Copper] which results in increased expression of ECM2 mRNA (PMID 20971185)
- [Disulfiram binds to Copper] which results in increased expression of EDIL3 mRNA (PMID 24690739)
- [Disulfiram binds to Copper] which results in decreased expression of EED mRNA (PMID 24690739)
- EEF1A1 protein binds to Copper (PMID 14534351)
- [NSC 689534 binds to Copper] which results in decreased expression of EEF1AKMT2 mRNA (PMID 20971185)
- [NSC 689534 binds to Copper] which results in decreased expression of EEF2K mRNA (PMID 20971185)
- [NSC 689534 binds to Copper] which results in decreased expression of EEF2KMT mRNA (PMID 20971185)
- [NSC 689534 binds to Copper] which results in increased expression of EEIG1 mRNA (PMID 20971185)
- [NSC 689534 binds to Copper] which results in decreased expression of EEIG2 mRNA (PMID 20971185)
- [NSC 689534 binds to Copper] which results in decreased expression of EEPD1 mRNA (PMID 20971185)
- [Disulfiram binds to Copper] which results in increased expression of EFEMP1 mRNA (PMID 24690739)
- [NSC 689534 binds to Copper] which results in increased expression of EFEMP1 mRNA (PMID 20971185)
- [NSC 689534 binds to Copper] which results in decreased expression of EFHD2 mRNA (PMID 20971185)
- [Chelating Agents binds to Copper] which results in increased expression of EFNA1 mRNA (PMID 30911355)
- [Chelating Agents binds to Copper] which results in increased expression of EFNA3 mRNA (PMID 30911355)
- [Chelating Agents binds to Copper] which results in increased expression of EFNA4 mRNA (PMID 30911355)
- [NSC 689534 binds to Copper] which results in increased expression of EFNB2 mRNA (PMID 20971185)
- [NSC 689534 binds to Copper] which results in increased expression of EGF mRNA (PMID 20971185)
- 4-((3-bromophenyl)amino)-6,7-dimethoxyquinazoline inhibits the reaction [[Copper binds to Clioquinol] which results in increased phosphorylation of EGFR protein] (PMID 18346929)
- [4-((3-bromophenyl)amino)-6,7-dimethoxyquinazoline results in decreased phosphorylation of and results in decreased activity of EGFR protein] inhibits the reaction [[Copper binds to Clioquinol] which results in increased phosphorylation of MAPK1 protein] (PMID 18346929)
- [4-((3-bromophenyl)amino)-6,7-dimethoxyquinazoline results in decreased phosphorylation of and results in decreased activity of EGFR protein] inhibits the reaction [[Copper binds to Clioquinol] which results in increased phosphorylation of MAPK3 protein] (PMID 18346929)
- AG 1879 inhibits the reaction [[Clioquinol binds to Copper] which results in increased phosphorylation of and results in increased activity of EGFR protein] (PMID 18346929)
- [Chelating Agents binds to Copper] which affects the expression of EGFR mRNA (PMID 30911355)
- [[Clioquinol binds to Copper] which results in increased activity of SRC protein] which results in increased phosphorylation of and results in increased activity of EGFR protein (PMID 18346929)
- [Clioquinol binds to Copper] which results in increased phosphorylation of EGFR protein (PMID 18346929)
- [Copper binds to neocuproine] which results in increased phosphorylation of EGFR protein (PMID 18346929)
- [Copper binds to Oxyquinoline] which results in increased phosphorylation of EGFR protein (PMID 18346929)
- [Copper binds to pyrrolidine dithiocarbamic acid] which results in increased phosphorylation of EGFR protein (PMID 18346929)
- [FN1 protein co-treated with [Clioquinol binds to Copper]] results in increased expression of EGFR protein (PMID 18346929)
- FN1 protein promotes the reaction [[Clioquinol binds to Copper] which results in increased phosphorylation of EGFR protein] (PMID 18346929)
- ITGA2 protein promotes the reaction [[Clioquinol binds to Copper] which results in increased phosphorylation of EGFR protein] (PMID 18346929)
- ITGA5 protein promotes the reaction [[Clioquinol binds to Copper] which results in increased phosphorylation of EGFR protein] (PMID 18346929)
- [NSC 689534 binds to Copper] which results in increased expression of EGFR mRNA (PMID 20971185)
- [Thiosemicarbazones binds to Copper] which results in increased phosphorylation of EGFR protein (PMID 20931265)
- [Chelating Agents binds to Copper] which results in increased expression of EGLN1 mRNA (PMID 30911355)
- [Chelating Agents binds to Copper] which affects the expression of EGLN3 mRNA (PMID 30911355)
- [Organoselenium Compounds binds to Copper] which results in increased expression of EGLN3 mRNA (PMID 25167922)
- [Disulfiram binds to Copper] which results in decreased expression of EGR1 mRNA (PMID 24690739)
- [NSC 689534 binds to Copper] which results in increased expression of EGR1 mRNA (PMID 20971185)
- [Chelating Agents binds to Copper] which results in increased expression of EGR3 mRNA (PMID 31162603)
- [NSC 689534 binds to Copper] which results in decreased expression of EHF mRNA (PMID 20971185)
- [Copper results in increased activity of TP53 protein] which results in increased expression of EI24 mRNA (PMID 16391388)
- [NSC 689534 binds to Copper] which results in increased expression of EIF1 mRNA (PMID 20971185)
- [NSC 689534 binds to Copper] which results in decreased expression of EIF1AX mRNA (PMID 20971185)
- [Chelating Agents binds to Copper] which affects the expression of EIF2AK3 mRNA (PMID 30911355)
- [Chelating Agents binds to Copper] which results in increased expression of EIF2S1 mRNA (PMID 30911355)
- [NSC 689534 binds to Copper] which results in decreased expression of EIF3A mRNA (PMID 20971185)
- EIF4A1 protein binds to Copper (PMID 15359738)
- [Disulfiram binds to Copper] which results in decreased expression of EIF4A3 mRNA (PMID 24690739)
- [Chelating Agents binds to Copper] which results in increased expression of EIF4B mRNA (PMID 30911355)
- [Chelating Agents binds to Copper] which results in decreased expression of EIF4E mRNA (PMID 30911355)
- [Chelating Agents binds to Copper] which results in decreased expression of EIF4E2 mRNA (PMID 30911355)
- [Chelating Agents binds to Copper] which results in increased expression of EIF4EBP1 mRNA (PMID 30911355)
- [NSC 689534 binds to Copper] which results in increased expression of EIF5 mRNA (PMID 20971185)
- [NSC 689534 binds to Copper] which results in increased expression of EIF5A2 mRNA (PMID 20971185)
- EIF6 protein binds to Copper (PMID 14534351)
- [Copper binds to Tobramycin] which results in decreased activity of ELANE protein (PMID 23072509)
- [NSC 689534 binds to Copper] which results in increased expression of ELAPOR1 mRNA (PMID 20971185)
- [NSC 689534 binds to Copper] which results in decreased expression of ELAVL2 mRNA (PMID 20971185)
- [Chelating Agents binds to Copper] which results in decreased expression of ELK1 mRNA (PMID 30911355)
- [Chelating Agents binds to Copper] which results in increased expression of ELK4 mRNA (PMID 30911355)
- [Disulfiram binds to Copper] which results in decreased expression of ELL2 mRNA (PMID 24690739)
- [Copper co-treated with [arsenic trichloride results in increased abundance of Arsenic]] results in increased expression of ELOB mRNA (PMID 35809665)
- [Disulfiram binds to Copper] which results in decreased expression of ELOF1 mRNA (PMID 24690739)
- [NSC 689534 binds to Copper] which results in decreased expression of ELP6 mRNA (PMID 20971185)
- [NSC 689534 binds to Copper] which results in decreased expression of EMB mRNA (PMID 20971185)
- [NSC 689534 binds to Copper] which results in decreased expression of EMP2 mRNA (PMID 20971185)
- [NSC 689534 binds to Copper] which results in decreased expression of EN1 mRNA (PMID 20971185)
- [Copper results in increased activity of TP53 protein] which results in increased expression of ENC1 mRNA (PMID 16391388)
